Cytochrome c oxidase subunit 2 (gene COX2, UniProt B1P072, BMDBP00020)

Organism: Bos taurus
Type: enzyme
General function: Energy production and conversion
Specific function: Cytochrome c oxidase is the component of the respiratory chain that catalyzes the reduction of oxygen to water. Subunits 1-3 form the functional core of the enzyme complex. Subunit 2 transfers the electrons from cytochrome c via its binuclear copper A center to the bimetallic center of the catalytic subunit 1.

Associated metabolites:
Copper; Heme